Regulon: NtrC regulon
Species: Escherichia coli str. K-12 substr. MG1655
Database: RegPrecise 3
Biological process: Nitrogen assimilation
Effector: Phosphorylated NtrB, signal histidine kinase
Regulator family: Fis
Regulator locus tag: b3868
Regulog: NtrC - Enterobacteriales
Regulator type: Transcription factor
Regulation mode: activator (repressor)
Size: 39 genes in 12 operons
Method: comparative genomics reconstruction; positions are relative to the first gene's start codon

Regulated operons:
Operon ntrB-ntrC
  Site: TGCACTAAAATGGTGCA at -38 (score 6.1)
  ntrB (b3869): Nitrogen regulation protein NR(II) (EC 2.7.3.-)
  ntrC (b3868): Nitrogen regulation protein NR(I), Fis family
Operon glnA
  Sites: TGCACCAACATGGTGCT at -221 (score 5.9); AGCACTATATTGGTGCA at -189 (score 5.4)
  glnA (b3870): Glutamine synthetase type I (EC 6.3.1.2)
Operon ddpX-ddpA-ddpB-ddpC-ddpD-ddpF
  Sites: TGCACCAAAACTGCACT at -148 (score 4.1); TGCACAAATGTTGATCA at -127 (score 3.5)
  ddpX (b1488): D-alanyl-D-alanine dipeptidase (EC 3.4.13.-)
  ddpA (b1487): Dipeptide ABC transporter, substrate-binding component (TC 3.A.1.5.2)
  ddpB (b1486): Dipeptide ABC transporter, transmembrane component 1 (TC 3.A.1.5.2)
  ddpC (b1485): Dipeptide ABC transporter, transmembrane component 2 (TC 3.A.1.5.2)
  ddpD (b1484): Dipeptide ABC transporter, transmembrane component 3 (TC 3.A.1.5.2)
  ddpF (b1483): Dipeptide ABC transporter, ABC-binding component (TC 3.A.1.5.2)
Operon astC-astA-astD-astB-astE
  Sites: TGCCCGCTTTTGGTGCG at -323 (score 4); TGCGTCAGAATGGCGCA at -303 (score 3.9)
  astC (b1748): Succinylornithine transaminase (EC 2.6.1.81)
  astA (b1747): Arginine N-succinyltransferase (EC 2.3.1.109)
  astD (b1746): Succinylglutamic semialdehyde dehydrogenase (EC 1.2.1.71)
  astB (b1745): Succinylarginine dihydrolase (EC 3.5.3.23)
  astE (b1744): Succinylglutamate desuccinylase (EC 3.5.1.96)
Operon rutA-rutB-rutC-rutD-rutE-rutF-rutG
  Site: TGCACTCTCATCGCGCA at -168 (score 3.9)
  rutA (b1012): Pyrimidine oxygenase
  rutB (b1011): Peroxyureidoacrylate / ureidoacrylate amido hydrolase
  rutC (b1010): Aminoacrylate peracid reductase
  rutD (b1009): Aminoacrylate hydrolase
  rutE (b1008): 3-hydroxy propionic acid dehydrogenase
  rutF (b1007): Flavin reductase
  rutG (b1006): Uracil permease
Operon glnK-amtB
  Site: TGCACTGTCATAGTGCG at -137 (score 5.2)
  glnK (b0450): nitrogen regulatory protein P-II
  amtB (b0451): Ammonium transporter
Operon gltI-gltJ-gltK-gltL
  Site: TGCACAATAAAGTTGCA at -87 (score 4.4)
  gltI (b0655): Glutamate-aspartate ABC transporter, substrate-binding component
  gltJ (b0654): Glutamate-aspartate ABC transporter, transmembrane component 1
  gltK (b0653): Glutamate-aspartate ABC transporter, transmembrane component 2
  gltL (b0652): Glutamate-aspartate ABC transporter, ATP-binding component
Operon hisJ-hisQ-hisM-hisP
  Site: TGCACTATCGTGGTGCA at -162 (score 5.5)
  hisJ (b2309): Histidine ABC transporter, substrate-binding component
  hisQ (b2308): Histidine ABC transporter, transmembrane component 1
  hisM (b2307): Histidine ABC transporter, transmembrane component 2
  hisP (b2306): Histidine ABC transporter, ATP-binding component
Operon glnH-glnP-glnQ
  Sites: CGCACCAGATTGGTGCC at -173 (score 4.9); TGCCCCAGAATGGTGCA at -160 (score 5.5)
  glnH (b0811): Glutamine ABC transporter, substrate-binding component
  glnP (b0810): Glutamine ABC transporter, transmembrane component
  glnQ (b0809): Glutamine ABC transporter, ATP-binding component
Operon nac
  Site: TGAACCATCGTGGTGCA at -205 (score 5.1)
  nac (b1988): Nitrogen assimilation transcriptional regulator, LysR family
Operon potG-potH-potI
  Site: CGCACCATTATGGTGCG at -47 (score 5.4)
  potG (b0855): Putrescine ABC transporter, ATP-binding component
  potH (b0856): Putrescine ABC transporter, transmembrane component 2
  potI (b0857): Putrescine ABC transporter, transmembrane component 1
Operon ygjG
  Site: TGCCCTGAAAACGTGCA at -215 (score 4.6)
  ygjG (b3073): Putrescine aminotransferase (EC 2.6.1.82)
